Pathway figure: What Flips the Switch? Signals and Stress Regulating Extraintestinal Pathogenic Escherichia coli Type 1 Fimbriae (Pili)
Paper: What Flips the Switch? Signals and Stress Regulating Extraintestinal Pathogenic Escherichia coli Type 1 Fimbriae (Pili). Hicham Bessaiah, et al. Microorganisms. 2022 Jan;10(1):5. PMC8777976, F2
Candidate Homo sapiens genes, from OCR of the figure and alias matching: CPSF4, KATNB1, F11R, TSTD1, GAD1, GAD2, IL1RN, LNPEP, RPSA, LRP1, PTPRA, MVP, CRP, CSRP1, PPIAP10, CTNNBL1, APRT, MFAP1

Caption: Examples of stress regulators in E. coli. General stress response. (a) In response to oxidative stress, RpoS occurs in direct regulation by binding to RNA polymerase (RNAP) and recognizes the promoter thus allowing expression of katG and katE catalase and peroxidase expression. Likewise, in response to low pH, binding of RpoS to RNAP induces expression of the transcriptional regulator, gadX. (b) Under nutrient limitation, RpoS is indirectly regulated by the transcription factor DskA or by the alarmone ppGpp (orange circle) that leads to the augmentation of the anti-adaptor IraP and releases RpoS to activate stress gene expression. Nutrient stress. (c) Under nutrient deficient conditions, a mis-regulation of cAMP signaling for nutrient availability allows binding of cAMP to the cAMP Receptor Protein (CRP) which activates the protein and specific binding with target DNA sequences regulating the expression of genes involved in acid stress (gadX) or in oxidative stress (oxyR). (d) In nutrient deprivation, exogenous leucine (pink circle) influences the Lrp regulon and modulates Lrp directly. Presence of leucine concentrations represses the transcription of the ilvH promoter whereas in the absence of leucine, ilvH is directly activated by Lrp. Inversely, leucine releases Lrp to bind to the sdaA promoter and activates its expression. Oxidative stress. (e) In response to oxidative stress due to excess levels of prooxidants (H2O2, O2, OH), depending on whether the stress is mediated, bacteria respond by two regulatory systems, the peroxide regulon (OxyR) or the superoxide regulon (SoxR/S). OxyR activates genes involved in catalase and peroxidase expression (katE and katG). When oxidized, the sensor SoxR activates soxS transcription resulting in expression of superoxide dismutase (sodA and sodB). Envelope stress. (f) The two-component system consists of the inner membrane, the sensor histidine kinase (CpxA) and the cytoplasmic response regulator CpxR. Envelope stress conditions lead to phosphorylation of CpxA which transfers the phosphate group to CpxR. Phosphorylated CpxR-P functions as a transcriptional regulator which controls the expression of numerous genes including some virulence factors. Heat shock. (g) In a simple pathway, during temperature upshift (30 °C to 42 °C), the Heat Shock Response (HSR) is induced by the increase of RpoH levels, primarily due to an enhanced translation of rpoH mRNA and stabilization of the protein. The elevated temperature disturbs protein homeostasis and induces accumulation of misfolded proteins. Chaperones DnaK and GroEL/S which are proteins helping to activate or degrade RpoH and regulate heat shock gene transcription.
